Pathway figure: The tripartite glutamatergic system and magnetic resonance spectroscopy studies in mood disorders
Paper: Magnetic Resonance Spectroscopy Studies of the Glutamatergic System in Mood Disorders: A Pathway to Diagnosis, Novel Therapeutics, and Personalized Medicine?. Giacomo Salvadore, et al. Biol Psychiatry. ;68(9):780-782. PMC3034276, F1

Caption: The tripartite glutamatergic system and magnetic resonance spectroscopy studies in mood disorders. The glutamate (Glu)-glutamine (Gln) cycle plays a key role in the regulation of presynaptic and postsynaptic ionic and metabotropic glutamate receptors that have been implicated in the pathophysiology of mood disorders. In the brain, glutamate can either be synthesized de novo from glucose via the Krebs cycle and the transamination of α-oxoglutatrate or it can be recycled through the Glu/Gln cycle (see above). Glutamate is transported into synaptic vesicles by vesicular Glu transporters. Once released, Glu binds to and activates ionotropic and metabotropic receptors found throughout the central nervous system that have wide-ranging effects on neural excitability. There are three excitatory ionotropic receptors identified by their pharmacological properties as AMPA, kainate, and NMDA receptors. Metabotropic glutamate receptors couple to different signal transduction systems and ligand sensitivities. Glutamate is cleared from the extracellular space via high-affinity excitatory amino acid transporters in neighboring glial cells, which convert Glu into Gln via the action of glutamine synthetase. Glutamine is then transported back into the glutamatergic neuron where it is hydrolyzed by glutaminase back into Glu. AMPA, α-amino-3-hydroxy-5-methyl-isoxazole-4-propionic acid; BPD, bipolar disorder; 13C MRS, carbon-13 magnetic resonance spectroscopy; EAAT, excitatory amino acid transporter; Glx, glutamine plus glutamate; MDD, major depressive disorder; mGluR2/3, metabotropic glutamatergic receptor 2 and 3; NMDA, N-methyl-D-aspartate; NR2A, NMDA receptor sybtype 2A; NR2B, NMDA receptor subtype 2B; PSD, postsynaptic density; VLGUT, vesicular Glu transporters.
